Relations of Homo sapiens NUAK1 in Comparative Toxicogenomics Database, through Pathway Commons
Pathway Commons computed the links between genes from records about chemicals. Many just mean that two genes share a chemical or a treatment in the cited papers.

NUAK1 changes the state of PLK1; PPP1R12A [PMID 18088087, 18212344, 18669648, 18707149, 19351860, 19362540 and 38 more].
NUAK1 has its expression controlled by ESR2 [PMID 19059307]; PPARA [PMID 19710929]; TGFB1 [PMID 30165855].
NUAK1 is affected by (-)-epigallocatechin 3-gallate [PMID 22079256]; 17beta-estradiol [PMID 30165855, 31614463]; 2,3,7,8-tetrachlorodibenzodioxine [PMID 20106945, 21632981]; Arsenic [PMID 25304211]; Arsenic Trioxide [PMID 20458559]; Dasatinib [PMID 20579391]; Enterolactone [PMID 19167446]; N(alpha)-methyl-L-tryptophan [PMID 31054353]; Rosiglitazone [PMID 25596134]; aflatoxin B1 [PMID 21641981, 27153756]; all-trans-retinoic acid [PMID 23724009]; benzo[a]pyrene [PMID 27901495, 30157460]; benzo[a]pyrene diol epoxide I [PMID 19150397]; butanal [PMID 26079696]; cadmium dichloride [PMID 25596134]; carbamazepine [PMID 25979313]; chloroacetaldehyde [PMID 25596134]; cisplatin [PMID 25596134]; clodronic acid [PMID 25596134]; cobalt dichloride [PMID 19320972, 19376846]; copper(II) sulfate [PMID 19549813]; coumarin [PMID 35688186]; coumestrol [PMID 19167446]; crocidolite asbestos [PMID 29523930]; cyclosporin A [PMID 20106945, 25596134, 27989131].
NUAK1 is affected by dioxygen [PMID 25596134]; fenofibrate [PMID 25596134]; fulvestrant [PMID 31601247]; hydrogen peroxide [PMID 20044591]; ibuprofen [PMID 25596134]; ifosfamide [PMID 25596134]; indometacin [PMID 16984733]; melphalan [PMID 22363485]; nickel atom [PMID 24768652, 25583101]; pirinixic acid [PMID 19710929]; potassium chromate [PMID 22079256]; quercetin [PMID 21632981]; raloxifene hydrochloride [PMID 14699072, 19059307]; sodium arsenite [PMID 34032870]; sulforaphane [PMID 31838189]; tamoxifen [PMID 19059307]; temozolomide [PMID 31758290]; triclosan [PMID 34523531]; valproic acid [PMID 24935251, 29154799].